Relations between molecules in a Homo sapiens pathway from HumanCyc.
The pairs below are inferred automatically from reactions and complexes. Any citations are for those, not for the pair itself.

(R,R,R)-alpha-tocopherol is consumed under control of CYP4F2 [PMID 11997390, 17284776].
(R,R,R)-alpha-tocopherol is used to produce 13-hydroxy-alpha-tocopherol [PMID 11997390].
alpha-CMBHC is used to produce alpha-CEHC.
13-hydroxy-alpha-tocopherol is used to produce alpha-CMBHC.
CYP4F2 controls production of 13-hydroxy-alpha-tocopherol [PMID 11997390, 17284776].

Genes (1): CYP4F2
Small molecules (4): (R,R,R)-alpha-tocopherol; 13-hydroxy-alpha-tocopherol; alpha-CEHC; alpha-CMBHC

Pathway: alpha-tocopherol degradation